SSR1: pathway-derived functional interactions
Reactome functional interaction network. Organism: Homo sapiens.

SSR1 is acted on by [catalysis] SEC11A, SEC11C, SPCS1, SPCS2, SPCS3.
SSR1 is acted on by [expression control] STAT1.
SSR1 is functionally linked, without direction, to [same complex, shared input] FAU, RPL10, RPL10A, RPL11, RPL12, RPL13, RPL13A, RPL14, RPL15, RPL17, RPL18, RPL18A, RPL19, RPL21, RPL22, RPL23, RPL23A, RPL24, RPL26, RPL27, RPL27A, RPL28, RPL29, RPL3, RPL30, RPL31, RPL32, RPL34, RPL35, RPL35A, RPL36, RPL36A, RPL37, RPL37A, RPL38, RPL39, RPL4, RPL41, RPL5, RPL6, RPL7, RPL7A, RPL8, RPL9, RPLP0, RPLP1, RPLP2, RPS10, RPS11, RPS12, RPS13, RPS14, RPS15, RPS15A, RPS16, RPS17, RPS18, RPS19, RPS2, RPS20, RPS21, RPS23, RPS24, RPS25, RPS26, RPS27, RPS27A, RPS28, RPS29, RPS3, RPS3A, RPS4X, RPS4Y1, RPS5, RPS6, RPS7, RPS8, RPS9, RPSA, UBA52.
SSR1 is functionally linked, without direction, to [same complex] DDOST, RPN1, RPN2, SEC61B, SEC61G, SSR2, SSR3, SSR4, TRAM1.
SSR1 is functionally linked, without direction, to [shared input] SRP14, SRP19, SRP54, SRP68, SRP72, SRP9, SRPRA, SRPRB.